Regulon: ETC1 regulon
Species: Arabidopsis thaliana
Database: ATRM (Arabidopsis Transcriptional Regulatory Map)
Regulator gene: AT1G01380, Homeodomain-like superfamily protein

Repressed targets (1):
- GL2 (AT1G79840), HD-ZIP IV family of homeobox-leucine zipper protein with lipid-binding START domain-containing protein: PMID 15342905
